Organism: Mus musculus

Ligands in cell-cell communication lists:
1. Cdh1 (Cadherin-1): listed by Baccin 2020, Cain 2020, CellTalkDB, LIANA mouse consensus, NicheNet v1, Skelly 2018; predicted; membrane ligand; curators' verdict: not expressed; PMID 9531566, 7642713, 15588985
2. [this receptor] (Receptor-type tyrosine-protein phosphatase mu): listed by Baccin 2020, CellChatDB v2, ConnectomeDB2025, NicheNet v1; [this receptor] signalling; cell-cell contact; KEGG: mmu04514; inferred from the human pair; membrane ligand; curators' verdict: correct; PMID 8394372
3. Cdh2 (Cadherin-2): listed by NicheNet v1; predicted

Receptor: Ptprm
Protein name: Receptor-type tyrosine-protein phosphatase mu